A biodegradation map

This pathway was contributed by Debora Käser, Eawag.

N-acetyl-o-toluidine is known for its carcinogenic effect on humans. N-acetyl-o-toluidine can get formed by the metabolism of o-Toluidine in humans via N-acetyltaion. This mechanism is the primary detoxification mechanism in humans for aromatic amines. The common use of o-Toluidine is in the preparation of methyl ethyl aniline, which is an intermediate during the production of certain herbicides. Further it is used during the synthesis of rubber chemicals, dyes and pigments, fungicides as well as pharmaceuticals (Caroline English et al., 2012).

In laboratory batch experiments with activated sludge from a membrane bioreactor, the main transformation product observed was the product of enzymatic hydrolysis at the amide functional group ( Helbling et al., 2010). In earlier experiments the degradation of N-acetyl-o-toluidine was examined in Norcardia Globerula. Further transformation products were found to be 4-hydroxy-o-toluidine through a hydroxylation of o-toluidine and 4-hydroxy-N-acetyl-o-toluidine through an acetylation of 4-hydroxy-o-toluidine (Yoshioka et al., 1991).

The following is a text-format N-acetyl-o-toluidine map. Mixed bacterial cultures from activated sludge treatment or Norcardia Globerula can initiate the pathway. Follow the links for more information on compounds or reactions. This map is also available in graphic (5k) format.
                   N-acetyl-o-toluidine
Aerobic mixed culture
from activated sludge treatment and Norcardia Globerula
|
| aryl
| acylamidase
|
v
o-Toluidine | | o-toluidine | hydroxylase | v 4-Hydroxy-o-toluidine | | 4'-Hydroxy-N-acetyl-o-toluidine | N-acetyltransferase | v 4'-Hydroxy-N-acetyl-o-toluidine

Map: N-acetyl-o-toluidine Pathway Map